Model for metabolic compartmentalization of PI biosynthesis

Organism: Plasmodium falciparum 3D7
Source: Malaria Parasite Metabolic Pathways (MPMP)

Category: Biochemistry > Lipid metabolism

Proteins in the map:
- Hexokinase (EC 2.7.1.1): PF3D7_0624000 (hexokinase)
- Hexose transporter: PF3D7_0204700 (Sugar transporter)
- Inositol 1-phosphatase (EC 3.1.3.25): PF3D7_0705500 (inositol-phosphate phosphatase, putative)
- Myo-inositol-3-P synthase (EC 5.5.1.4): PF3D7_0511800 (inositol-3-phosphate synthase)
- N-acetylglucosaminylphosphatidylinositol deacetylase (EC 3.5.1.89): PF3D7_0624700 (N-acetylglucosaminylphosphatidylinositol deacetylase, putative); PF3D7_0911000 (phosphatidylinositol N-acetylglucosaminyltransferase, putative)
- Phosphatidylinositol N-acetylglucosaminyltransferase (EC 2.4.1.198): PF3D7_0618900 (phosphatidylinositol N-acetylglucosaminyltransferase subunit GPI1); PF3D7_0935300 (phosphatidylinositol N-acetylglucosaminyltransferase subunit P, putative); PF3D7_1032400 (phosphatidylinositol N-acetylglucosaminyltransferase subunit A, putative); PF3D7_1141400 (phosphatidylinositol N-acetylglucosaminyltransferase subunit H, putative)
- PIS (EC 2.7.8.11): PF3D7_1315600 (CDP-diacylglycerol--inositol 3-phosphatidyltransferase phosphatidylinositol synthase)
